Safb2 (MGI:MGI:2146808)
Organism: Mus musculus
Type: Gene Ontology causal activity model

Annotated activities:
- Safb2 acts causally upstream of or within regulation of androgen receptor signaling pathway (occurs in testis) [mutant phenotype: PMID 26092125]
- Safb2 acts causally upstream of or within regulation of androgen receptor signaling pathway [direct assay: PMID 26092125]
- Safb2 acts causally upstream of or within Sertoli cell differentiation (occurs in testis) [mutant phenotype: PMID 26092125]